Degradation of CDH1

Organism: Homo sapiens
Source: Reactome R-HSA-9766229

Parent pathway: Regulation of CDH1 Function

Early stages of epithelial-to-mesenchymal transition likely involve post-translational downregulation of CDH1, while later stages of EMT involve transcriptional silencing of CDH1 (Janda et al. 2006).
Two E3 ubiquitin ligases have been reported to ubiquitinate CDH1 and promote its degradation. MDM2 (HDM2) was reported to mediate ubiquitin-dependent degradation of CDH1 by the proteasome (Yang et al. 2006; Adhikary et al. 2014; Lu et al. 2015; Wang et al. 2020; Zhao et al. 2020), while CBLL1 (Hakai) was reported to mediated ubiquitin-dependent lysosomal degradation of CDH1 (Fujita et al. 2002; Shen et al. 2008; Chen et al. 2009; Hartsock and Nelson 2012; Smyth et al. 2012; Sako-Kubota et al. 2014; Lu et al. 2018; reviewed in Zhang et al. 2023).
References, PMID: 26280083, 16980628, 18057010, 22715382, 25253721, 29356040, 19711372, 38045551, 16751808, 25086032, 32805084, 11836526, 22693575, 31337857

Steps in order:

1. CDH1 is phosphorylated on tyrosine residues
In the canine MDCK cell line, CDH1 (E-cadherin) and CTNNB1 (beta-catenin) are phosphorylated on tyrosine residues by recombinant SRC expressed from a construct obtained from the avian Rous sarcoma virus (Behrens et al. 1993; Fujita et al. 2002). Recombinant human CDH1 is phosphorylated by recombinant avian SRC at least on tyrosine residues Y753 and Y754, of which Y754 is critical for the subsequent CBLL1 (Hakai) binding (Mukherjee et al. 2012), which correspond to residues Y755 and Y756 in mouse CDH1, reported to be critical for CBLL1 binding in MDCK cell line (Fujita et al. 2002). Phosphorylation of Y755 and Y755 of a recombinant mouse CDH1 by a recombinant avian SRC in MDCK cells is necessary for ubiquitination, lysosomal targeting, and degradation of CDH1 (Palacios et al. 2005). Recombinant SRC and FYN kinases phosphorylate tyrosine residues of recombinant human CTNNB1 and JUP (plakoglobin), affecting their association with CDH1 and CTNNA1 (Miravet et al. 2003). While some of the tyrosine residues in the armadillo repeats of CTNNB1 and JUP are conserved, their phosphorylation pattern was inconsistent between SRC and FYN as well as between CTNNB1 and JUP for the same kinase (Miravet et al. 2003). Additional potential SRC and FYN target sites that are not conserved between CTNNB1 and JUP are also present (Miravet et al. 2003). Tyrosine phosphorylation at an unknown coordinate has been annotated for both CTNNB1 and JUP, until more data becomes available (Miravet et al. 2003). In human breast cancer cell line MCF7, tyrosine phosphorylation of CDH1 correlates with SRC activation downstream of calcium depletion-activated CDC42 RHO GTPase, and activated EGFR (Shen et al. 2008). In human hepatocellular carcinoma cell line HepG2, tyrosine phosphorylation of CDH1 and CTNND1 (p120 catenin or delta-catenin) correlates with and is dependent on the activation of SRC and FYN kinases, and negatively impacts CDH1 and CTNND1 binding (Chen et al. 2009). Activation of SRC in HepG2, followed by subsequent CBLL1-mediated ubiquitination of CDH1 and lysosomal degradation of CDH1, can be triggered by the integrin-interacting protein BSG (also known as Basigin or CD147) (Lu et al. 2018). In human colon carcinoma cell lines, RACK1 protein, which is able to bind to both SRC and CDH1, inhibits SRC-mediated tyrosine phosphorylation of CDH1, CTNNB1, and CTNND1, and the subsequent CBLL1-mediated ubiquitination of CDH1 (Swaminathan and Cartwright 2012). In the human colon carcinoma cell line T84, IFNG (interferon-gamma)-stimulated tyrosine phosphorylation of CDH1 and CTNND1 and the subsequent ubiquitination and removal of CDH1 from the plasma membrane, are dependent on FYN kinase (Smyth et al. 2012). FYN might also contribute to CDH1 downregulation indirectly, through upregulation of the CDH1 gene repressor SNAI1 (Snail) (Kim et al. 2011).
Phosphorylation of CTNND1 by SRC family kinases was studied in more detail using recombinant mouse CTNND1, where eight tyrosine residues, conserved in human CTNND1, were identified as phosphorylated by SRC (Mariner et al. 2001), although at least some of the sites can also be phosphorylated by tyrosine kinases unrelated to SRC (Mariner et al. 2004).
While the canonical PIP5K1C isoform of 668 amino acids promotes trafficking of CDH1 to the plasma membrane, the PIP5K1C splicing isoform of 707 amino acids was reported to promote lysosomal degradation of CDH1 in response to SRC kinase activation (Schill et al. 2014). PIP5K1C isoform of 707 amino acids is directly tyrosine phosphorylated by SRC on its C-terminus, which regulates its interaction with the endosomal sorting machinery and, in a RAB7-dependent manner, targets CDH1 to lysosomes for degradation (Schill et al. 2014).
SRC-mediated phosphorylation decreases the affinity of CTNNB1 and JUP for CDH1 (Miravet et al. 2003; Lu et al. 2018), and they are therefore shown to dissociate from CDH1 after SRC/FYN-mediated phosphorylation.
Equation: Man,Man9GlucNAc2,p-3S-CDH1:CTNNB1,JUP:CTNNA1:CTNND1 [plasma membrane] + 10 ATP [cytosol] → Man,Man9GlucNAc2,p-3S,2Y-CDH1:p-Y-CTNND1 [plasma membrane] + 2 CTNNA1 [cytosol] + 10 ADP [cytosol] + p-Y-CTNNB1,p-Y-JUP [cytosol]
Catalysed by: MyrG-p-Y419-SRC,MyrG-p-Y420-FYN [plasma membrane], protein tyrosine kinase activity (active unit: MyrG-p-Y419-SRC, MyrG-p-Y420-FYN-1) (EC 2.7.10.2)
Inhibited by: RACK1 [cytosol]
Where:
  Man,Man9GlucNAc2,p-3S-CDH1:CTNNB1,JUP:CTNNA1:CTNND1 = any of Man,Man9GlucNAc2,p-3S-CDH1:JUP:CTNNA1:CTNND1, Man,Man9GlucNAc2,p-3S-CDH1:CTNNB1:CTNNA1:CTNND1
  Man,Man9GlucNAc2,p-3S-CDH1:JUP:CTNNA1:CTNND1 = complex of CTNND1, Man,Man9GlucNAc2,p-3S-CDH1:JUP:CTNNA1
  Man,Man9GlucNAc2,p-3S-CDH1:JUP:CTNNA1 = complex of CTNNA1, Man,Man9GlucNAc2,p-3S-CDH1:JUP
  Man,Man9GlucNAc2,p-3S-CDH1:JUP = complex of JUP, Man,Man9GlucNAc2,p-3S-CDH1
  Man,Man9GlucNAc2,p-3S-CDH1: with N4-(N-acetylamino)glucosyl-L-asparagine at 558, N4-(N-acetylamino)glucosyl-L-asparagine at 570, N4-(N-acetylamino)glucosyl-L-asparagine at 622, N4-(N-acetylamino)glucosyl-L-asparagine at 637, O-mannosyl-L-serine at 280, O-mannosyl-L-threonine at 285, O-mannosyl-L-threonine at 358, O-mannosyl-L-threonine at 470, O-mannosyl-L-threonine at 472, O-mannosyl-L-threonine at 509, O-mannosyl-L-threonine at 576, O-mannosyl-L-threonine at 578, O-mannosyl-L-threonine at 580, O-phospho-L-serine at 838, O-phospho-L-serine at 851, O-phospho-L-serine at 853
  Man,Man9GlucNAc2,p-3S-CDH1:CTNNB1:CTNNA1:CTNND1 = complex of CTNND1, Man,Man9GlucNAc2,p-3S-CDH1:CTNNB1:CTNNA1
  Man,Man9GlucNAc2,p-3S-CDH1:CTNNB1:CTNNA1 = complex of CTNNA1, Man,Man9GlucNAc2,p-3S-CDH1:CTNNB1
  Man,Man9GlucNAc2,p-3S-CDH1:CTNNB1 = complex of CTNNB1, Man,Man9GlucNAc2,p-3S-CDH1
  Man,Man9GlucNAc2,p-3S,2Y-CDH1:p-Y-CTNND1 = any of Man,Man9GlucNAc2,p-3S,2Y-CDH1:p-Y-CTNND1
  p-Y-CTNNB1,p-Y-JUP = any of p-Y-CTNNB1, p-Y-JUP
  p-Y-CTNNB1: with O4'-phospho-L-tyrosine
  p-Y-JUP: with O4'-phospho-L-tyrosine
  MyrG-p-Y419-SRC,MyrG-p-Y420-FYN = any of MyrG-p-Y419-SRC, MyrG-p-Y420-FYN-1
  MyrG-p-Y419-SRC: with N-myristoylglycine at 2, O4'-phospho-L-tyrosine at 419
  MyrG-p-Y420-FYN-1: with N-myristoylglycine at 2, O4'-phospho-L-tyrosine at 420
References, PMID: 11382764, 14517306, 18057010, 22715382, 15601859, 21685945, 21371426, 29356040, 8425900, 22252131, 19711372, 11836526, 14996911
Follows, from another pathway: CDH1 associates with CTNND1 (in Regulation of CDH1 Function)
Leads to: step 2

2. CBLL1 binds p-Y-CDH1
In the canine cell line MDCK, endogenous CBLL1 (Hakai), an E3 ubiquitin ligase, interacts with endogenous CDH1 (E-cadherin) at the plasma membrane (Fujita et al. 2002). The interaction between endogenous canine CBLL1 and CDH1 in MDCK cells is stimulated by hepatocyte growth factor, a ligand for MET and EGFR receptor tyrosine kinases, suggesting that the interaction is dependent on tyrosine phosphorylation (Fujita et al. 2002). Two tyrosine residues in the juxtamembrane domain of a recombinant mouse CDH1 (Y755 and Y756), which are subject to phosphorylation by a recombinant avian SRC, are needed for binding of the endogenous recombinant mouse CBLL1 when all three proteins are expressed in human HEK293 cell line (Fujita et al. 2002). In human breast cancer cell line MCF7, binding of CBLL1 to CDH1 is stimulated by calcium depletion-mediated activation of CDC42 RHO GTPase and the consequent SRC activation (Shen et al. 2008). In human hepatocellular carcinoma cell line HepG2, activation of SRC and FYN kinases, which can be triggered by the integrin-interacting protein BSG (also known as Basigin or CD147) (Lu et al. 2018) stimulates binding of the endogenous CBLL1 and CDH1 (Chen et al. 2009; Lu et al. 2018). In the human colon carcinoma cell line T84, IFNG (inteferfon-gamma)-stimulates binding of CBLL1 to CDH1, which is dependent on the tyrosine phosphorylation of CDH1 by FYN kinase (Smyth et al. 2012). Overexpression of a recombinant mouse CBLL1 in MDCK cells reduces the interaction between endogenous canine CTNND1 and CDH1, suggesting that binding of CBLL1 and CTNND1 to CDH1 are mutually exclusive (Fujita et al. 2002). Based on the crystal structure of a recombinant mouse CBLL1, CBLL1 functions as a Zn2+-coordinated homodimer (Mukherjee et al. 2012). Using a recombinant mouse CBLL1 and a recombinant human CDH1, it was reported that the minimum CDH1 phosphotyrosine-binding sequence in CBLL1 is within amino acid residues 148-206, while CDH1 phosphorylated tyrosine residue Y754 is essential for CBLL1 binding (Mukherjee et al. 2012: recombinant avian SRC was used for CDH1 phosphorylation).
A gradual increase in CBLL1 expression has been noted going from healthy human colon tissue, through adenoma and increasing grades of colon adenocarcinoma (Castosa et al. 2018). Ectopic overexpression of CBLL1 significantly increases tumorigenic potential of MDCK cells in nude mice, which is accompanied with decreased CDH1 level and mesenchymal phenotype (Castosa et al. 2018).
Equation: Man,Man9GlucNAc2,p-3S,2Y-CDH1:p-Y-CTNND1 [plasma membrane] + 2 CBLL1 dimer:Zn2+ [cytosol] → 2 CTNND1 [plasma membrane] + 2 CBLL1:p-2Y-CDH1 [plasma membrane]
Where:
  CBLL1 dimer:Zn2+ = complex of 2 CBLL1, Zn2+
  CBLL1:p-2Y-CDH1 = complex of Man,Man9GlucNAc2,p-3S,2Y-CDH1, CBLL1 dimer:Zn2+
  Man,Man9GlucNAc2,p-3S,2Y-CDH1: with N4-(N-acetylamino)glucosyl-L-asparagine at 558, N4-(N-acetylamino)glucosyl-L-asparagine at 570, N4-(N-acetylamino)glucosyl-L-asparagine at 622, N4-(N-acetylamino)glucosyl-L-asparagine at 637, O-mannosyl-L-serine at 280, O-mannosyl-L-threonine at 285, O-mannosyl-L-threonine at 358, O-mannosyl-L-threonine at 470, O-mannosyl-L-threonine at 472, O-mannosyl-L-threonine at 509, O-mannosyl-L-threonine at 576, O-mannosyl-L-threonine at 578, O-mannosyl-L-threonine at 580, O-phospho-L-serine at 838, O-phospho-L-serine at 851, O-phospho-L-serine at 853, O4'-phospho-L-tyrosine at 753, O4'-phospho-L-tyrosine at 754
References, PMID: 19711372, 29472634, 18057010, 22715382, 11836526, 29356040, 22252131
Leads to: step 3

3. CBLL1 ubiquitinates CDH1
A recombinant mouse CBLL1 (Hakai), an E3 ubiquitin ligase, was first shown to ubiquitinate a recombinant mouse CDH1 (E-cadherin) in human HEK293 cell line and this ubiquitination was dependent on the expression of a recombinant avian SRC (Fujita et al. 2002). Ubiquitination of the endogenous canine CDH1 in canine cell line MDCK is stimulated by ectopically overexpressed recombinant moues CBLL1 and further enhanced by treatment with HGF, a ligand of receptor tyrosine kinases EGFR and MET, which can also activate SRC (Fujita et al. 2002). In the human breast cancer cell line MCF7, ubiquitination of CDH1 downstream of calcium depletion-activated CDC42 RHO GTPase and SRC kinase is dependent on CBLL1 (Shen et al. 2008). In the human hepatocellular carcinoma cell line HepG2, activation of SRC and FYN kinases increases both interaction between CBLL1 and CDH1 and the level of ubiquitinated CDH1 (Chen et al. 2009). The integrin-interacting protein BSG (also known as Basigin or CD147), which triggers SRC activation in HepG2 cells, promotes CBLL1-mediated ubiquitination of CDH1 (Lu et al. 2018). In a study in which recombinant mouse CDH1 constructs, either full-length or just involving the juxtamembrane domain (JMD) of CDH1, were expressed in the canine MDCK cell line, it was found that two conserved lysine residues in the JMD (K740 and K818 in mouse CDH1, corresponding to K738 and K816 in human CDH1) are required for CDH1 ubiquitination and that CDH1 ubiquitination interferes with CTNND1 (p120 catenin or delta-catenin) binding (Hartsock and Nelson 2012). In the human colon carcinoma cell line T84, IFNG (inteferfon-gamma)-stimulated ubiquitination of CDH1 is dependent on CBLL1 (Smyth et al. 2012). Using recombinant human proteins expressed in human colon adenocarcinoma cell line Caco-2, it was found that the kinesin protein KIFC3 can recruit a deubiquitinating enzyme USP47 to adherens junctions to remove ubiquitins ligated to CDH1 by CBLL1 and prevent CDH1 degradation (Sako-Kubota et al. 2014).
Equation: CBLL1:p-2Y-CDH1 [plasma membrane] + 6 ubiquitin [cytosol] → CBLL1:PolyUb-p-2Y-CDH1 [plasma membrane]
Catalysed by: CBLL1:p-2Y-CDH1 [plasma membrane], ubiquitin-protein transferase activity (active unit: CBLL1 dimer:Zn2+) (EC 6.3.2.19)
Where:
  ubiquitin = any of RPS27A(1-76), UBA52(1-76), UBB(1-76), UBB(77-152), UBB(153-228), UBC(1-76), UBC(77-152), UBC(153-228), UBC(229-304), UBC(305-380), UBC(381-456), UBC(457-532), UBC(533-608), UBC(609-684)
  CBLL1:PolyUb-p-2Y-CDH1 = complex of PolyUb-K740,K818-CDH1, CBLL1 dimer:Zn2+
  PolyUb-K740,K818-CDH1: with N4-(N-acetylamino)glucosyl-L-asparagine at 558, N4-(N-acetylamino)glucosyl-L-asparagine at 570, N4-(N-acetylamino)glucosyl-L-asparagine at 622, N4-(N-acetylamino)glucosyl-L-asparagine at 637, O-mannosyl-L-serine at 280, O-mannosyl-L-threonine at 285, O-mannosyl-L-threonine at 358, O-mannosyl-L-threonine at 470, O-mannosyl-L-threonine at 472, O-mannosyl-L-threonine at 509, O-mannosyl-L-threonine at 576, O-mannosyl-L-threonine at 578, O-mannosyl-L-threonine at 580, O-phospho-L-serine at 838, O-phospho-L-serine at 851, O-phospho-L-serine at 853, O4'-phospho-L-tyrosine at 753, O4'-phospho-L-tyrosine at 754, ubiquitinylated lysine at 740, ubiquitinylated lysine at 818
References, PMID: 19711372, 18057010, 22715382, 25253721, 11836526, 29356040, 22693575
Leads to: step 4

4. Ubiquitinated CDH1 is endocytosed
Ectopic overexpression of a recombinant mouse CBLL1 (Hakai), an E3 ubiqutin ligase, in the canine cell line MDCK, promotes the internalization of the endogenous CDH1 (E-cadherin) through endocytosis and shortens the half-life of CDH1, leading to loss of adherens junctions and cell scattering (Fujita et al. 2002). ARF6, RAB5, and RAB7 are involved in trafficking of recombinant mouse CDH1 to lysosome for degradation in MDCK cells upon SRC-facilitated tyrosine phosphorylation and ubiquitination of CDH1 (Palacios et al. 2005). In the human breast cancer cell line MCF7, calcium depletion-triggered activation of CDC42 RHO GTPase and SRC kinase correlates with increased CBLL1-dependent ubiquitination and internalization that leads to lysosome-dependent degradation of CDH1, while the proteasome did not appear to play a significant role in CDH1 degradation downstream of CBLL1-mediated ubiquitination (Shen et al. 2008). In the human hepatocellular carcinoma cell line HepG2, activation of SRC and FYN kinases correlates with increased binding of CBLL1 to CDH1 and increased CDH1 ubiquitination and internalization, leading to CDH1 degradation through both proteasomal and lysosomal route (Chen et al. 2009). In a study in which recombinant mouse CDH1 constructs, either full-length or just involving the juxtamembrane domain (JMD) of CDH1, were expressed in the canine MDCK cell line, it was found that the proteasome is at least partially responsible for degradation of the ubiquitinated CDH1 (Hartsock and Nelson 2012). In the human colon carcinoma cell line T84, IFNG (interferon γ)-stimulated internalization of CDH1 is dependent on FYN kinase and CBLL1, and both the lysosome and the proteasome contribute to degradation of internalized CDH1 (Smyth et al. 2012). RAF kinase may promote the sorting of internalized CDH1 from the endosome to the lysosome compartment rather than to the recycling route (Janda et al. 2006).
Equation: CBLL1:PolyUb-p-2Y-CDH1 [plasma membrane] → CBLL1:PolyUb-p-2Y-CDH1 [early endosome membrane]
References, PMID: 19711372, 18057010, 16751808, 22715382, 15601859, 11836526, 22693575
Leads to: step 5

5. Ubiquitinated CDH1 translocates to lysosomes for degradation
ARF6, RAB5, and RAB7 were reported to be involved in trafficking of a recombinant mouse CDH1 (E-cadherin) to lysosome for degradation in MDCK cells upon SRC-facilitated tyrosine phosphorylation and ubiquitination of CDH1 (Palacios et al. 2005). In the human breast cancer cell line MCF7, CBLL1 (Hakai)-mediated CDH1 ubiquitination and internalization leads to lysosome-dependent degradation of CDH1, while the proteasome does not appear to play a significant role (Shen et al. 2008). In the human hepatocellular carcinoma cell line HepG2, CBLL1-facilitated CDH1 ubiquitination and internalization was reported to lead to CDH1 degradation through both proteasomal and lysosomal routes (Chen et al. 2009). The integrin-interacting protein BSG (also known as besigin or CD147) was reported to promote lysosomal localization and degradation of CDH1 in HepG2 cells (Lu et al. 2018). In a study in which recombinant mouse CDH1 constructs, either full-length or just involving the juxtamembrane domain (JMD) of CDH1, were expressed in the canine MDCK cell line, it was found that proteasome is at least partially responsible for degradation of the ubiquitinated CDH1 (Hartsock and Nelson 2012). In the human colon carcinoma cell line T84, IFNG (interferon-gamma)-stimulated internalization of CDH1 is dependent on FYN kinase and CBLL1, and both lysosome and proteasome contribute to degradation of internalized CDH1 (Smyth et al. 2012). RAF kinase may promote the sorting of internalized CDH1 from the endosome to the lysosome compartment rather than to the recycling route (Janda et al. 2006).
Equation: CBLL1:PolyUb-p-2Y-CDH1 [early endosome membrane] → CBLL1:PolyUb-p-2Y-CDH1 [lysosomal membrane]
References, PMID: 19711372, 18057010, 16751808, 22715382, 15601859, 29356040, 22693575
Leads to: step 6

6. Lysosomal degradation of ubiquitinated CDH1
CBLL1 (Hakai)-ubiquitinated CDH1 (E-cadherin) is preferentially, if not exclusively, degraded through the lysosomal route. Among lysosomal peptidases, cathepsin B (CTSB), cathepsin L (CTSL), and cathepsin S (CTSS) were reported to be involved in lysosomal degradation of CDH1 based on in vivo studies with cathepsin gene knockouts in a mouse model of pancreatic islet carcinogenesis and in vitro assays using recombinant human CDH1 and recombinant human CTSB, CTSL, and CTSS (Gocheva et al. 2006). Expression of these cathepsins is elevated in mouse pancreatic endocrine tumors, and knockout of individual cathepsin genes reduces tumor invasiveness (Gocheva et al. 2006). Human pancreatic endocrine tumors frequently overexpress CTSB and CTSL and expression levels of these cathepsins correlate with malignancy (Gocheva et al. 2006). Lysosomal degradation of a recombinant mouse CDH1 (E-cadherin) was reported in MDCK cells upon SRC-facilitated tyrosine phosphorylation and ubiquitination of CDH1 (Palacios et al. 2005). In the human breast cancer cell line MCF7, CBLL1 (Hakai) promotes lysosome-dependent degradation of CDH1, while the proteasome does not appear to play a significant role (Shen et al. 2008). In the human hepatocellular carcinoma cell line HepG2, CBLL1 was reported to facilitate CDH1 degradation through both proteasomal and lysosomal routes (Chen et al. 2009). The integrin-interacting protein BSG (also known as besigin or CD147) was reported to promotes lysosomal localization and degradation of CDH1 in HepG2 cells, with no significant proteasome involvement (Lu et al. 2018). In a study in which recombinant mouse CDH1 constructs, either full-length or just involving the juxtamembrane domain (JMD) of CDH1, were expressed in the canine MDCK cell line, it was found that proteasome is at least partially responsible for degradation of the ubiquitinated CDH1 (Hartsock and Nelson 2012). In the human colon carcinoma cell line T84, IFNG (interferon-gamma)-stimulated internalization of CDH1 is dependent on FYN kinase and CBLL1, and both the lysosome and the proteasome contribute to degradation of internalized CDH1 (Smyth et al. 2012). Using recombinant human proteins expressed in human colon adenocarcinoma cell line Caco-2 it was reported that the proteasome is responsible for cleavage of the cytosolic tail of endocytosed CDH1 at the JMD, which is a pre-requisite for the lysosomal degradation of the extracellular region of CDH1 (Sako-Kubota et al. 2014).
Equation: CBLL1:PolyUb-p-2Y-CDH1 [lysosomal membrane] → CBLL1 dimer:Zn2+ [cytosol]
Catalysed by: (CTSB,CTSL,CTSS) [lysosomal lumen], peptidase activity (active unit: CTSS, CTSB, CTSL) (EC 3.4)
Where:
  (CTSB,CTSL,CTSS) = any of CTSS, CTSB, CTSL
  CTSB = complex of CTSB(129-333), CTSB(80-126)
  CTSL = complex of CTSL1(114-288), CTSL(292-333)
References, PMID: 19711372, 18057010, 22715382, 25253721, 15601859, 16481467, 29356040, 22693575

7. MDM2 binds CDH1
CDH1 (E-cadherin) was first identified as a binding partner of the E3 ubiquitin ligase MDM2 (HDM2) in human breast cancer cell line MDA-MB-453 (Yang et al. 2006). The interaction between MDM2 and CDH1 was demonstrated between both endogenous proteins and in-vitro translated MDM2 and purified GST-CDH1, suggesting a direct interaction, independent of a mediator protein (Yang et al. 2006). The interaction between endogenous CDH1 and MDM2 was confirmed in human breast cancer cell lines MCF-7 and MDA-MB-231 (Adhikary et al. 2014) and in human hepatocellular carcinoma cell lines Huh7 and HepG2 (Lu et al. 2015). By immunoelectron microscopy, CDH1 and MDM2 co-localize at the cell surface (Yang et al. 2006).
BANP (SMAR1), which primarily localizes to the nucleus but is also found in the cytosol (Adhikary et al. 2014, Human Protein Atlas - Thul et al. 2017), was reported to bind to MDM2 in the cytosol and prevent it from binding CDH1 (Adhikary et al. 2014). BANP may also increase CDH1 protein levels indirectly, by repressing transcription of SNAI2 (Slug), which acts as a repressor of the CDH1 gene (Adhikary et al. 2014).
MTBP, an MDM2-binding nuclear protein (Human Protein Atlas - Thul et al. 2017), is frequently overexpressed in human hepatocellular carcinoma, where its protein level is inversely correlated with the protein level of CDH1 (Lu et al. 2015). MTPB promotes MDM2-mediated ubiquitination and degradation of CDH1 by preventing ubiquitination and proteasome-mediated degradation of MDM2 (Lu et al. 2015).
MDM2 localizes to the plasma membrane on human and mouse acute leukemia (AML) cells, including leukemia stem cells (LSCs), but not to the membrane of normal hematopoietic stem cells (HSCs) (Wang et al. 2020). A synthetic peptide, PNC-27, binds to MDM2 at the plasma membrane and increases its interaction with CDH1, also leading to an increase in CDH1 ubiquitination (Wang et al. 2020). PNC-27 treatment leads to formation of membrane pores in AML cells which promote cell death and are proposed to be a consequence of CDH1 degradation (Wang et al. 2020).
In prostate carcinoma cell lines, a long noncoding RNA (lncRNA) UCA1 was reported to associate with CDH1 and prevent its association with MDM2 and MDM2-mediated CDH1 ubiquitination and subsequent degradation (Zhao et al. 2020).
It has not been investigated whether CDH1 association with catenins is affected by MDM2 binding or whether endogenous catenins, associated with CDH1, are present in the complex of MDM2 and CDH1. Therefore, MDM2 binding to CDH1 in complex with CTNNB1 (beta-catenin) or JUP (plakoglobin, gamma-catenin) is shown, but catenins are not shown as components of the CDH1:MDM2 complex.
Equation: Man,Man9GlucNAc2,p-3S-CDH1:CTNNB1,JUP [plasma membrane] + 2 MDM2 [cytosol] → 2 CDH1:MDM2 [plasma membrane]
Positive regulators: MTBP [nucleoplasm]
Inhibited by: BANP [cytosol] | UCA1 lncRNA [cytosol]
Where:
  Man,Man9GlucNAc2,p-3S-CDH1:CTNNB1,JUP = any of Man,Man9GlucNAc2,p-3S-CDH1:CTNNB1, Man,Man9GlucNAc2,p-3S-CDH1:JUP
  CDH1:MDM2 = complex of Man,Man9GlucNAc2,p-3S-CDH1, MDM2
References, PMID: 28495876, 26280083, 16980628, 25086032, 32805084, 31337857
Follows, from another pathway: CDH1 translocates to the plasma membrane (in Regulation of CDH1 posttranslational processing and trafficking to plasma membrane)
Leads to: step 8

8. MDM2 mediates CDH1 ubiquitination
Polyubiquitination of CDH1 (E-cadherin) by MDM2 was demonstrated in human HEK293 cells and shown to depend on the RING finger domain of MDM2, previously shown to harbour catalytic activity, and on Lys48 (K48) ubiquitin linkages (Yang et al. 2006). A significant decrease in CDH1 ubiquitination is seen in human breast carcinoma cell lines in which MDM2 is depleted by siRNA treatment or in which BANP (SMAR1), reported to sequester MDM2 from CDH1, is overexpressed (Adhikary et al. 2014). MDM2-mediated ubiquitination of CDH1 is independent of the ability of MDM2 to bind TP53 (Yang et al. 2006).
A synthetic peptide, PNC-27, which binds to MDM2 present at the plasma membrane of acute myeloid leukemia (AML) cells, increases the interaction between MDM2 and CDH1, also leading to an increase in CDH1 ubiquitination (Wang et al. 2020).
In prostate carcinoma cell lines, a long noncoding RNA (lncRNA) UCA1, reported to associate with CDH1 and prevent its association with MDM2, also reduces CDH1 ubiquitination and subsequent degradation (Zhao et al. 2020).
Equation: CDH1:MDM2 [plasma membrane] + 3 ubiquitin [cytosol] → PolyUbK48-CDH1:MDM2 [plasma membrane]
Catalysed by: CDH1:MDM2 [plasma membrane], ubiquitin-protein transferase activity (active unit: MDM2) (EC 6.3.2.19)
Where:
  PolyUbK48-CDH1:MDM2 = complex of PolyUbK48-CDH1, MDM2
  PolyUbK48-CDH1: with N4-(N-acetylamino)glucosyl-L-asparagine at 558, N4-(N-acetylamino)glucosyl-L-asparagine at 570, N4-(N-acetylamino)glucosyl-L-asparagine at 622, N4-(N-acetylamino)glucosyl-L-asparagine at 637, O-mannosyl-L-serine at 280, O-mannosyl-L-threonine at 285, O-mannosyl-L-threonine at 358, O-mannosyl-L-threonine at 470, O-mannosyl-L-threonine at 472, O-mannosyl-L-threonine at 509, O-mannosyl-L-threonine at 576, O-mannosyl-L-threonine at 578, O-mannosyl-L-threonine at 580, O-phospho-L-serine at 838, O-phospho-L-serine at 851, O-phospho-L-serine at 853, ubiquitinylated lysine
References, PMID: 16980628, 25086032, 32805084, 31337857
Leads to: step 9

9. The complex of MDM2 and CDH1 translocates to early endosomes
Ubiquitinated CDH1 (E-cadherin) and MDM2 co-localize in the early endosome, co-transported from the plasma membrane by endocytosis (Yang et al. 2006). As shown by expression of a dominant negative mutant of dynamin-2 (DNM2), a component of endocytic machinery, and a dominant negative mutant of EPS15, a ubiquitin-interacting part of the endocytic machinery, endocytosis is necessary for MDM2-mediated degradation of CDH1, with ubiquitin likely serving as a sorting signal for CDH1 endocytosis (Yang et al. 2006).
Equation: PolyUbK48-CDH1:MDM2 [plasma membrane] → PolyUbK48-CDH1:MDM2 [early endosome membrane]
Positive regulators: DNM2 [plasma membrane] | Eps15 [cytosol]
References, PMID: 16980628
Leads to: step 10

10. Proteasome-dependent degradation of ubiquitinated CDH1
MDM2 acts as an E3 ubiquitin ligase for CDH1 (E-cadherin), promoting its ubiquitin-dependent, proteasome-mediated degradation (Yang et al. 2006, Adhikary et al. 2014). Protein levels of CDH1 (E-cadherin) are decreased in a dose-dependent manner with increasing MDM2 level, which is dependent on the E3 ubiquitin ligase activity of MDM2 and proteasome activity (Yang et al. 2006). In primary tumors of breast cancer patients with lymph node metastasis, protein levels of MDM2 and CDH1 are inversely correlated (Yang et al. 2006). Overexpression of ectopic MDM2 in human breast cancer cell lines enhances cell dissociation, motility, and invasiveness, which is dependent on downregulation of CDH1 and independent of TP53, a well-established MDM2 substrate (Yang et al. 2006). MDM2 was shown to shorten the half-life of CDH1 by pulse chase experiments, and was also shown to reduce the amount of CDH1 at the plasma membrane (Yang et al. 2006).
Equation: PolyUbK48-CDH1:MDM2 [early endosome membrane] → ubiquitin [cytosol] + MDM2 [cytosol]
Catalysed by: 26S proteasome [cytosol], endopeptidase activity
Where:
  26S proteasome = complex of 20S CP, 19S regulatory particle
  20S CP = complex of 2 20S CP inner ring, 2 20S CP outer ring
  20S CP inner ring = complex of PSMB3, PSMB7, PSMB5, PSMB6, PSMB4, PSMB2, PSMB1
  20S CP outer ring = complex of PSMA6, PSMA3, PSMA7, PSMA1, PSMA5, PSMA2, PSMA4
  19S regulatory particle = complex of 19S RP lid, 19S RP base
  19S RP lid = complex of PSMD8, LP2
  LP2 = complex of 19S RP Lid Module 1, 19S RP LP3
  19S RP Lid Module 1 = complex of PSMD11, RPN8:RPN5:RPN9:RPN11
  RPN8:RPN5:RPN9:RPN11 = complex of PSMD14, PSMD7, PSMD12, PSMD13
  19S RP LP3 = complex of PSMD6, PSMD3, SEM1
  19S RP base = complex of ADRM1, PSMD1, RPT5:RPT4, PSMC2:PSMC1:PSMD2, RPT3:RPT6
  RPT5:RPT4 = complex of PSMC6, PSMC3
  PSMC2:PSMC1:PSMD2 = complex of RPT1:RPT2, PSMD2
  RPT1:RPT2 = complex of PSMC1, PSMC2
  RPT3:RPT6 = complex of PSMC5, PSMC4
References, PMID: 16980628, 25086032

Members (54): ADRM1, BANP, CBLL1, CDH1, CTNNA1, CTNNB1, CTNND1, CTSB, CTSL, CTSS, DNM2, EPS15, FYN, JUP, MDM2, MTBP, PSMA1, PSMA2, PSMA3, PSMA4, PSMA5, PSMA6, PSMA7, PSMB1, PSMB2, PSMB3, PSMB4, PSMB5, PSMB6, PSMB7, PSMC1, PSMC2, PSMC3, PSMC4, PSMC5, PSMC6, PSMD1, PSMD11, PSMD12, PSMD13, PSMD14, PSMD2, PSMD3, PSMD6, PSMD7, PSMD8, RACK1, RPS27A, SEM1, SRC, UBA52, UBB, UBC, UCA1